# kaiC

Organism: Synechococcus elongatus
Source: iPTMnet
Note: the organism is that of the substrates

Substrates (phosphorylation sites) (1):
- kaiC: S431 (UniProt); T432 (UniProt); PMID 15347809, 15304218
